Relations of Homo sapiens GDF15 in Comparative Toxicogenomics Database, through Pathway Commons
Pathway Commons computed the links between genes from records about chemicals. Many just mean that two genes share a chemical or a treatment in the cited papers.

GDF15 changes the state of PARP1 [PMID 18801729, 24440808].
GDF15 has its expression controlled by ATF3 [PMID 20110283]; BRCA1 [PMID 25522274]; CEBPB [PMID 20110283]; EGR1 [PMID 14662774, 15509713, 18801729, 24440808]; GSK3B [PMID 17257745, 18058799, 20110283]; INS [PMID 28628672]; KLF4 [PMID 22750490]; MAPK14 [PMID 21097678]; NAT10 [PMID 35877022]; NGFR [PMID 21097678]; NOG [PMID 27188386]; NQO1 [PMID 21034357]; PPARG [PMID 35734227]; PRKCE [PMID 18058799]; PTGS2 [PMID 18089846]; SP1 [PMID 18801729]; TGFB1 [PMID 30165855]; TP53 [PMID 10618379, 11895857, 11925476, 15016801].
GDF15 has its state changed by AQP7 [PMID 11972053, 32406909]; AQP9 [PMID 11972053, 19341753, 32406909]; AS3MT [PMID 28537708, 32406909]; CTSL [PMID 23968587, 32406909]; GSTO1 [PMID 16930657, 32406909]; PNP [PMID 12928150, 19248796, 32406909]; SLCO1B1 [PMID 16479312, 32406909].
GDF15 is affected by (+)-taxifolin [PMID 17541156]; (-)-demecolcine [PMID 23649840]; (S)-colchicine [PMID 24211769]; 1-(5-Isoquinolinesulfonyl)-2-Methylpiperazine [PMID 23996089]; 17beta-estradiol [PMID 19167446, 19619570, 20106945, 20660070, 21185374, 21632981 and 4 more]; 17beta-hydroxy-17-methylestra-4,9,11-trien-3-one [PMID 17010196]; 17beta-hydroxy-5alpha-androstan-3-one [PMID 16523695]; 2,2',4,4'-Tetrabromodiphenyl ether [PMID 31675489]; 2,2',5,5'-tetrachlorobiphenyl [PMID 36804509]; 2,3,7,8-tetrachlorodibenzodioxine [PMID 19619570, 20106945, 21215274, 21570461, 21632981, 22298810 and 4 more]; 2,4-dibromophenyl 2,4,6-tribromophenyl ether [PMID 31675489]; 2,6-dichloroindophenol [PMID 21034357]; 2-(2-amino-3-methoxyphenyl)chromen-4-one [PMID 14662774, 22410117]; 2-palmitoylglycerol [PMID 37199045]; 3,3',4,4',5-pentachlorobiphenyl [PMID 19692669, 32119087]; 3,3',4,4'-tetrachlorobiphenyl [PMID 20638727]; 3,3',5,5'-tetrabromobisphenol A [PMID 31675489]; 3,3'-diindolylmethane [PMID 15670751]; 3-isobutyl-1-methyl-7H-xanthine [PMID 28628672]; 4,4'-sulfonyldiphenol [PMID 28628672]; 4-\{[(5,5,8,8-tetramethyl-5,6,7,8-tetrahydronaphthalen-2-yl)carbonyl]amino\}benzoic acid [PMID 16982809]; 4-hydroxyphenyl retinamide [PMID 15958647, 16671099, 28973697]; 5-aza-2'-deoxycytidine [PMID 17145863, 18801729, 23300844]; 5-fluorouracil [PMID 14665630, 15205334, 24737281]; 8-Br-cAMP [PMID 22079614].
GDF15 is affected by 9-cis-retinoic acid [PMID 15982314]; Arsenic [PMID 12773770]; Arsenic Trioxide [PMID 19036111, 25258189, 26705709, 27829220]; Aurin [PMID 25477506]; Delta(9)-tetrahydrocannabinol [PMID 16039398, 21542829, 26504004]; Didecyldimethylammonium [PMID 32763356]; Enterolactone [PMID 19167446]; Lasiocarpine [PMID 32234424, 35690182]; Manganese [PMID 17175027]; Mitotane [PMID 22966885]; N(alpha)-methyl-L-tryptophan [PMID 31054353]; N-Nitrosopyrrolidine [PMID 32234424, 35690182]; N-methyl-4-phenylpyridinium [PMID 24810058]; N-methyl-N'-nitro-N-nitrosoguanidine [PMID 12634122, 12773770]; N-nitrosodiethylamine [PMID 19100860, 21527772, 21607683]; NS-398 [PMID 15180942]; Nutlin-3 [PMID 16439677]; O-methyleugenol [PMID 32234424, 35690182]; Resveratrol [PMID 11895857, 15670751, 17257620]; Ro 31-8220 [PMID 18058799]; Rosiglitazone [PMID 16982809, 25572481, 25596134]; S-(1,2-dichlorovinyl)-L-cysteine [PMID 35811015, 36576512]; SB 203580 [PMID 22410117, 23996089, 24440808]; SB-202190 [PMID 21097678]; SC560 [PMID 14633654, 15509713].
GDF15 is affected by Securinine [PMID 32662633]; T-2 toxin [PMID 34581912]; Tungsten carbide [PMID 20105288]; Vincristine [PMID 23649840]; Zinc deficiency [PMID 18593933]; [6]-Shogaol [PMID 25148906]; aceclofenac [PMID 15555568]; acetylsalicylic acid [PMID 14976132, 15180942]; acrylamide [PMID 28959563, 30807115, 32763439, 35690182]; actinomycin D [PMID 17257620]; adefovir pivoxil [PMID 25596134]; adenine [PMID 24211769]; aflatoxin B1 [PMID 14600272, 15890375, 20106945, 21632981, 21641981, 22100608 and 7 more]; aldehyde [PMID 25014914]; all-trans-4-oxoretinoic acid [PMID 15982314]; all-trans-retinoic acid [PMID 14662774, 15982314, 17045167, 23830798]; amiodarone [PMID 19774075, 36586010]; amphotericin B [PMID 28534445]; anthra[1,9-cd]pyrazol-6(2H)-one [PMID 24440808]; antimycin A [PMID 33512557]; arecoline [PMID 17682004]; aristolochic acid A [PMID 33212167]; arsenite(3-) [PMID 32406909]; atrazine [PMID 22378314]; azathioprine [PMID 22623647].
GDF15 is affected by azoxystrobin [PMID 33512557]; benzo[a]pyrene [PMID 20064835, 20106945, 21569818, 21632981, 21714911, 21871943 and 7 more]; benzo[a]pyrene diol epoxide I [PMID 19150397, 20382639, 26238291]; beta-naphthoflavone [PMID 19737606, 32858204]; bis(2-chloroethyl) sulfide [PMID 25102026]; bis(2-ethylhexyl) phthalate [PMID 19850644, 31163220]; bisphenol A [PMID 20170705, 25047013, 25181051, 27685785, 27745655, 29275510 and 5 more]; bromoacetate [PMID 19753638]; butan-1-ol [PMID 29432896]; butanal [PMID 26079696]; cadmium atom [PMID 31738976]; cadmium dichloride [PMID 12634122, 19010381, 25596134, 29408670]; calcitriol [PMID 15386353, 16523695]; cannabidiol [PMID 21542829, 26504004, 33244087]; capsaicin [PMID 20110283]; carbamazepine [PMID 25979313]; carbonyl cyanide p-trifluoromethoxyphenylhydrazone [PMID 16039398]; celastrol [PMID 17010675]; celecoxib [PMID 17257745, 17959037, 18089846, 20067113]; chloroacetaldehyde [PMID 25596134]; chloropicrin [PMID 26352163]; cidofovir anhydrous [PMID 25596134]; cisplatin [PMID 21151649, 21532991, 21858171, 23300844, 24211769, 25596134 and 1 more]; clodronic acid [PMID 25596134]; clothianidin [PMID 35690182].
GDF15 is affected by clozapine [PMID 36482696]; cobalt atom [PMID 20105288]; cobalt dichloride [PMID 19376846, 20105288, 24386269]; copper(II) oxide [PMID 22077320]; copper(II) sulfate [PMID 19549813]; coumestrol [PMID 19167446]; crocidolite asbestos [PMID 18687144, 25757056]; cryptolepine [PMID 16120219]; cycloheximide [PMID 14662774, 18801729]; cyclosporin A [PMID 19159671, 20106945, 21632981, 22147139, 25562108, 25596134 and 1 more]; cylindrospermopsin [PMID 23726867, 24921660]; daunorubicin [PMID 26537877, 28940058]; decabromodiphenyl ether [PMID 31675489]; deguelin [PMID 33512557]; dexamethasone [PMID 22733784, 25047013, 28628672]; diallyl disulfide [PMID 11925476]; dibutyl phthalate [PMID 30218697]; dichromium trioxide [PMID 12634122]; diclofenac [PMID 15555568]; dicrotophos [PMID 28302478]; diethyl maleate [PMID 33545341]; dihydroxyacetone [PMID 32506039]; dimethylarsinous acid [PMID 23487506]; dioxygen [PMID 22535156, 25596134, 26516004, 28734801]; disodium selenite [PMID 24383545].
GDF15 is affected by divanadium pentaoxide [PMID 17459161]; dorsomorphin [PMID 27188386]; doxorubicin [PMID 15205334, 16705698, 25529476, 26537877, 28940058, 29803840 and 1 more]; endosulfan [PMID 26159488]; entinostat [PMID 26272509, 27188386]; erlotinib hydrochloride [PMID 24979617]; ethanol [PMID 28986285]; ethyl methanesulfonate [PMID 23649840, 24211769]; etoposide [PMID 11895857, 16120219, 24211769, 29397400]; fenofibrate [PMID 25596134]; fenpyroximate [PMID 33512557]; flurbiprofen [PMID 21097678]; folic acid [PMID 16898872]; formaldehyde [PMID 23649840, 28937961]; gedunin [PMID 17010675]; gemcitabine [PMID 24979617]; genistein [PMID 16169203, 20884965, 22228119, 26865667]; gingerol [PMID 18058799]; hydrogen peroxide [PMID 12414654, 15459768, 18687144, 18951874, 20044591, 32949572]; hydroquinone [PMID 23416264, 31256213]; hydroxyurea [PMID 24211769]; ibuprofen [PMID 15555568, 21097678, 25596134]; ifosfamide [PMID 25596134]; imidazopyrazole [PMID 30388846]; indole-3-methanol [PMID 15670751, 24440808].
GDF15 is affected by indometacin [PMID 15180942, 15509713, 15555568, 16984733, 17401462, 18076062 and 1 more]; irinotecan [PMID 15956246]; iron dichloride [PMID 35984750]; isotretinoin [PMID 15982314]; ivermectin [PMID 32959892]; jaspamide [PMID 23996089]; latrunculin B [PMID 23996089]; lead diacetate [PMID 12634122]; leflunomide [PMID 28988120]; lipopolysaccharide [PMID 35811015]; lucanthone [PMID 21148553]; manganese(II) chloride [PMID 17175027]; menadione [PMID 12414654, 20044591]; mercury dibromide [PMID 26272509, 27188386]; methamphetamine [PMID 19564919, 25290377, 36914120]; methyl methanesulfonate [PMID 23649840, 24211769]; methylarsonous acid [PMID 18448484, 22108045]; methylmercury chloride [PMID 26272509, 28001369]; methylmercury compound [PMID 22129749]; methylparaben [PMID 31745603]; mitomycin C [PMID 24211769]; mitoxantrone [PMID 26537877, 28940058]; mono(2-ethylhexyl) phthalate [PMID 36695872]; naphthoquinone [PMID 23811387]; nickel dichloride [PMID 17312168].
GDF15 is affected by nickel sulfate [PMID 18651567]; niclosamide [PMID 36318118]; octreotide [PMID 17959037]; p-chloromercuribenzoic acid [PMID 26272509, 27188386]; paracetamol [PMID 18544908, 26056430, 29067470, 33387578]; paraquat [PMID 20883675, 32680482, 34097952, 35182771]; pentanal [PMID 26079696]; perfluorodecanoic acid [PMID 32916415]; perfluorononanoic acid [PMID 32588087]; perfluorooctane-1-sulfonic acid [PMID 27153767]; perfluorooctanoic acid [PMID 26879310, 36326898]; perfluoroundecanoic acid [PMID 32916415]; phenylephrine [PMID 19505289]; phenylmercury acetate [PMID 26272509]; phloroglucinol [PMID 23178381]; phorbol 13-acetate 12-myristate [PMID 23996089, 30218697]; picoxystrobin [PMID 33512557]; pinosylvin [PMID 23333577]; piroxicam [PMID 21858171]; platycodin D [PMID 18804340]; potassium dichromate [PMID 18332044]; progesterone [PMID 18037150, 20660070, 20726854]; propanal [PMID 26079696]; prostaglandin J2 [PMID 14662774]; pterostilbene [PMID 22450950].
GDF15 is affected by pyrimidifen [PMID 33512557]; quercetin [PMID 15309432, 21632981]; rotenone [PMID 27900601, 29955902, 33512557]; rottlerin [PMID 22410117]; silibinin [PMID 24440808]; silicon dioxide [PMID 23806026]; silver molecular entity [PMID 29703973]; sodium arsenite [PMID 12634122, 16014739, 18448484, 23876855, 25879800, 29301061 and 1 more]; sulindac [PMID 11906190, 11984525, 15180942]; sulindac sulfide [PMID 11895857, 11925476, 12734198, 15180942, 15509713, 15555568 and 2 more]; sunitinib [PMID 31533062]; tebufenpyrad [PMID 33512557]; temozolomide [PMID 31758290]; tert-butyl hydroperoxide [PMID 12414654]; thapsigargin [PMID 22378314]; theophylline [PMID 18951874]; thifluzamide [PMID 33512557]; thiostrepton [PMID 22321511]; titanium dioxide [PMID 23825117]; trichostatin A [PMID 18801729, 24935251]; troglitazone [PMID 14662774, 19140230, 19631733, 21461570, 22750490]; tungsten molecular entity [PMID 28666766]; tunicamycin [PMID 22378314]; urethane [PMID 28818685]; valproic acid [PMID 23179753, 24935251, 25979313, 28001369, 29154799].
GDF15 is affected by wortmannin [PMID 23178381]; zinc pyrithione [PMID 21424779]; zoledronic acid [PMID 24714768, 25596134].
GDF15 is in a complex with CEBPB; EGR1; G3BP1; TP53.